L-tryptophan biosynthesis in Thermotoga neapolitana (strain ATCC 49049 / DSM 4359 / NBRC 107923 / NS-E)

Class: Amino-acid biosynthesis

Sub-pathway: L-tryptophan from chorismate
Step 3 of 5: N-(5'-phosphoribosyl)anthranilate isomerase, gene trpF (CTN_0550), UniProt B9K6Z3, EC 5.3.1.24
  N-(5-phospho-beta-D-ribosyl)anthranilate = 1-(2-carboxyphenylamino)-1-deoxy-D-ribulose 5-phosphate [RHEA:21540]
  Evidence for the pathway: by sequence model
Step 5 of 5: Tryptophan synthase alpha chain, gene trpA (CTN_0553), UniProt B9K6Z6, EC 4.2.1.20
  (1S,2R)-1-C-(indol-3-yl)glycerol 3-phosphate + L-serine = D-glyceraldehyde 3-phosphate + L-tryptophan + H2O [RHEA:10532]
  Evidence for the pathway: by sequence model
